PhIP (Homo sapiens): relations recorded in Comparative Toxicogenomics Database

PhIP is used to produce N-hydroxy-PhIP.
PhIP reacts with N-hydroxy-PhIP.